A biosynthetic gene cluster
Organism: Scytonema sp. UIC 10036 (NCBI taxon 2304196)
Biosynthetic class: ribosomal, RiPP
Locus: MN265868.1, positions 1-11832
Annotation: completeness unknown, quality questionable, entry retired (Duplicate of BGC0001880).

References: PMID 31769581

This cluster makes scytodecamide (MIBiG BGC0002481).

Compounds
- scytodecamide: SMILES CC[C@H](C)[C@H](NC)C(=O)N[C@@H](CO)C(=O)N1CCC[C@H]1C(=O)N[C@@H](C)C(=O)N[C@@H](CC(C)C)C(=O)N[C@@H](CC(C)C)C(=O)N[C@@H](C)C(=O)N[C@@H](CO)C(=O)N[C@@H](CC(C)C)C(=O)N[C@H](C(N)=O)C(C)C; database ids npatlas:NPA025827

See also: BGC0001880